MNXR205821: reaction in the MetaNetX namespace

Reaction: 1-Hydroxyibuprofen (MNXM1369811) + NADP(+) (MNXM5) + H2O (WATER) = H(+) (MNXM1) + ibuprofen (MNXM724821) + O2 (MNXM735438) + NADPH (MNXM738702)
Mass and charge balanced.
Compounds:
- 1-Hydroxyibuprofen (MNXM1369811; chebi:177271), C13H18O3, charge 0, SMILES CC(C(=O)O)C1=CC=C(C(O)C(C)C)C=C1
- NADP(+) (MNXM5; chebi:58349), C21H25N7O17P3, charge -3, SMILES NC(=O)C1=CC=C[N+]([C@@H]2O[C@H](COP(=O)([O-])OP(=O)([O-])OC[C@H]3O[C@@H](N4C=NC5=C4N=CN=C5N)[C@H](OP(=O)([O-])[O-])[C@@H]3O)[C@@H](O)[C@H]2O)=C1
- H2O (WATER; mnx:WATER), H2O, charge 0, SMILES [H]O[H]
- H(+) (MNXM1; mnx:PROTON), H, charge 1, SMILES [H+]
- ibuprofen (MNXM724821; chebi:5855), C13H18O2, charge 0, SMILES CC(C)CC1=CC=C(C(C)C(=O)O)C=C1
- O2 (MNXM735438; chebi:15379), O2, charge 0, SMILES O=O
- NADPH (MNXM738702; chebi:57783), C21H26N7O17P3, charge -4, SMILES NC(=O)C1=CN([C@@H]2O[C@H](COP(=O)([O-])OP(=O)([O-])OC[C@H]3O[C@@H](N4C=NC5=C4N=CN=C5N)[C@H](OP(=O)([O-])[O-])[C@@H]3O)[C@@H](O)[C@H]2O)C=CC1

The same reaction in each source database:
- VMH IBUP_SCYP1hep: O2 + h + Nicotinamide adenine dinucleotide phosphate - reduced + ibuprofen-S => Water + Nicotinamide adenine dinucleotide phosphate + 1-hydroxy S-ibuprofen
